# NanR regulon

Organism: Bacteroides stercoris ATCC 43183
Source: RegPrecise 3
Regulator type: Transcription factor
Regulation mode: repressor
Size: 13 genes in 5 operons
Method: comparative genomics reconstruction; positions are relative to the first gene's start codon

Regulated operons:
Operon nanT-II-nanA-nanE-II-nanH2-nanH2
  Site: TATTTAATAAAATAAATTATTAA at -94 (score 5.8)
  nanT-II (BACSTE_01904): Predicted N-acetyl-neuraminate transporter, MFS family
  nanA (BACSTE_01905): N-acetylneuraminate lyase (EC 4.1.3.3)
  nanE-II (BACSTE_01906): N-acetylmannosamine 2-epimerase
  nanH2: Sialidase (EC 3.2.1.18)
  nanH2 (BACSTE_01908): Sialidase (EC 3.2.1.18)
Operon PF04074
  Site: ATAATAAAATAATTTATTATATA at -92 (score 6)
  PF04074 (BACSTE_01903): Conserved hypothetical protein, PF04074 family
Operon nanR
  Site: TATATAATAAATTATTTTATTAT at -242 (score 6)
  nanR (BACSTE_01902): Putative N-acetylglucosamine repressor of sialic acid catabolism, ROK family
Operon susC_Nan-6-susD_Nan-6
  Site: TAAATAACCAATTAAATTAATAT at -25 (score 5.3)
  susC_Nan-6 (BACSTE_02458): TonB-dependent outer membrane transporter of sialic acid oligomers
  susD_Nan-6 (BACSTE_02457): Outer membrane polysaccharide binding protein for sialic acid oligomers
Operon exbB-BACSTE_03147-exbD-exbD2
  Site: ATAATAAGTAATTTAATTAATTA at -44 (score 5.5)
  exbB (BACSTE_03148): Outer membrane transport system, transport protein ExbB
  BACSTE_03147: hypothetical protein
  exbD (BACSTE_03146): Outer membrane transport system, transport protein ExbD
  exbD2 (BACSTE_03145): Outer membrane transport system, transport protein ExbD

Biological process: Sialic acid utilization; N-acetylglucosamine utilization
Effector: N-acetylglucosamine; N-acetylneuraminic acid
Regulator family: ROK
Regulator locus tag: BACSTE_01902
Regulog: NanR - Bacteroidaceae
